EC 2.7.1.150: 1-phosphatidylinositol-3-phosphate 5-kinase

Reaction catalysed:
- a 1,2-diacyl-sn-glycero-3-phospho-(1D-myo-inositol-3-phosphate) + ATP = a 1,2-diacyl-sn-glycero-3-phospho-(1D-myo-inositol-3,5-bisphosphate) + ADP + H(+)
Other names: phosphatidylinositol 3-phosphate 5-kinase; type III PIP kinase
Class: Transferases (EC 2.-.-.-) > Transferring phosphorus-containing groups (EC 2.7.-.-) > Phosphotransferases with an alcohol group as acceptor (EC 2.7.1.-)
Rhea reactions: a 1,2-diacyl-sn-glycero-3-phospho-(1D-myo-inositol-3-phosphate) + ATP = a 1,2-diacyl-sn-glycero-3-phospho-(1D-myo-inositol-3,5-bisphosphate) + ADP + H(+) (RHEA:13609)
Cofactors recorded on its proteins: Mn(2+) (6), Mg(2+) (5), Zn(2+) (1)

Swiss-Prot proteins (10 in 7 organisms):
- Arabidopsis thaliana (Mouse-ear cress): FAB1A (Q0WUR5), FAB1B (Q9LUM0), FAB1C (Q9SSJ8), FAB1D (Q9XID0)
- Dictyostelium discoideum (Social amoeba): pip5k3 (B0G126)
- Drosophila melanogaster (Fruit fly): fab1 (O96838)
- Homo sapiens (Human): PIKFYVE (Q9Y2I7)
- Mus musculus (Mouse): Pikfyve (Q9Z1T6)
- Saccharomyces cerevisiae (strain ATCC 204508 / S288c) (Baker's yeast): FAB1 (P34756)
- Schizosaccharomyces pombe (strain 972 / ATCC 24843) (Fission yeast): fab1 (O59722)
